Text mining of the figure suggests these Homo sapiens genes: AKT1, PTK2B, NOS3, ENO4, MTG1

Caption: Effect of garlic on blood pressure via the NO pathway.Notes: Blue rectangles illustrate metabolites, blue circles represent enzymes, orange circles are dietary cofactors, green star shapes are garlic and other organosulfur-containing nutrients, red rectangle represents NO, and purple rectangles denote direct and indirect influence of NO on vasodilation and blood pressure. NO pathway: in the presence of BH4, eNOS produces NO, which triggers pathways leading to smooth muscle cell relaxation and vasodilation. eNOS uncoupling leads to the formation of O2−. NO and O2− combine to form OONO−, which rapidly reacts with thiols and tyrosine residues of proteins, which in turn, leads to vasodilation and BP reduction independent of cGMP. Garlic and other dietary organosulfides may play a role in the regulation of the NO signaling pathway by creating a more reductive environment and therefore supporting NO production.Abbreviations: BH2, dihypdrobiopterin; BH4, tetrahydrobiopterin; Ca2+, calcium ion; cGMP, cyclic-guanosyl-monophosphate; GSSG, oxidized glutathione; eNOS, endothelial-nitric-oxide-synthase; GSH, reduced free glutathione; GTP, guanosyl-tri-phosphate; NO, nitric oxide (radical); ONOO, peroxynitrite; O2, oxygen; O2−, superoxide anion radical; PKB, protein kinase-B.
Paper: Potential of garlic (Allium sativum) in lowering high blood pressure: mechanisms of action and clinical relevance. Karin Ried, et al. Integr Blood Press Control. 2014;7:71-82. PMC4266250, F1
Pathway figure: Potential of garlic (Allium sativum) in lowering high blood pressure: mechanisms of action and clinical relevance
